4HB catabolism
Rewiring Aromatic
Compound Consumption: Chromosomal
Amplification and Evolution of a Foreign Pathway in Acinetobacter baylyi ADP1. Alyssa C. Baugh, et al. ACS Synth Biol. 2025 Aug 27;14(9). PMC12455638, F1

4HB catabolism. (A) The native route in A. baylyi ADP1 involves hydroxylation of 4HB to produce PCA, followed by ring cleavage by PCA 3,4-dioxygenase (PcaHG). The scission between both hydroxyl groups is denoted as ortho cleavage. This pathway (blue), encoded by pca genes, is one branch of the β-ketoadipate pathway. Transcription is regulated by PcaU. A foreign pathway from Paenibacillus sp. JJ-1b (orange) involves meta cleavage (adjacent to both hydroxyl groups) by PCA 2,3-dioxygenase (PraA). This pathway is encoded by pra genes. Transcription is regulated by PraR. The dashed black arrow indicates a hydrolase-catalyzed reaction encoded by xylF on TOL plasmid pWW0. (B) Some microbes encode a PCA 4,5-dioxygenase and associated catabolic pathway (red). These three PCA catabolic pathways use different electron carriers and oxidize the 7-carbon aromatic substrate (C7) to different products, reflecting altered carbon distribution. Abbreviations: 5-CHMS (5-carboxy-2-hydroxymuconate-6-semialdehyde), HMS (2-hydroxymuconate-6-semialdehyde), HMA (2-hydroxymuconate), OCA (4-oxalocrotonate), HPD (2-hydroxypenta-2,3-dienoate), HOV (4-hydroxy-2-oxovalerate)

Possible Homo sapiens genes, matched automatically to the figure's text: PRAL, PCA3, HPD, C7, C3, C2
